SPART
Organism: Homo sapiens
Identifier: Q8N0X7
Protein name: Spartin

Regulation collected from pathway and interaction resources:
1. ITCH (E3 ubiquitin-protein ligase Itchy homolog) activates SPART [BioGRID, HINT, Lit-BM-17, SIGNOR; PMID 20504295, 16055720, 19307600, 33961781, 19580544, 19765186, 20719964]
2. GATA3 (Trans-acting T-cell-specific transcription factor GATA-3) induces transcription of SPART [HTRI, HTRIdb, DoRothEA confidence D; PMID 19559773]
3. WWP1 (NEDD4-like E3 ubiquitin-protein ligase WWP1) regulates transcription of SPART [TRRUST; PMID 19307600]
4. Binding partners, no direction known: EPS15 [HPRD, Lit-BM-17; PMID 16036216]; PLIN3 [BioGRID, HINT, Lit-BM-17; PMID 23890011, 19307600]; SMURF1 [HINT, Lit-BM-17; PMID 19307600, 20804422, 33961781]; SMURF2 [HINT, HPRD, Lit-BM-17, SPIKE; PMID 19307600, 15231748]; ZFYVE9 [HPRD, SPIKE; PMID 15231748]

Intercellular roles and location: intracellular
NetPath pathways: Epidermal growth factor receptor (EGFR)